EC 2.3.2.5: glutaminyl-peptide cyclotransferase (BRENDA) (part 6 of 10)
Reaction: L-glutaminyl-peptide = 5-Oxoprolyl-peptide + NH3

KM (continued):
- 8.2 mM for L-Gln-tert-butyl ester (in 0.1 M MES, pH 6.0, temperature not specified in the publication); Zymomonas mobilis [Carrillo 2010]

kcat:
- 0.00008 s-1 for QAAF (in 0.1 M MES, pH 6.0, temperature not specified in the publication); Zymomonas mobilis [Carrillo 2010]
- 0.00022 s-1 for EFRH-NH2 (at pH 6.5, 150000fold lower compared to Gln substrate); Homo sapiens [Seifert 2009]
- 0.00042 s-1 for EFRHHDSGYE-NH2; Homo sapiens [Seifert 2009]
- 0.0019 s-1 for Gln-2-naphthylamide (pH 8.0, 25°C, mutant enzyme D305E); Homo sapiens [Huang 2008]
- 0.0032 s-1 for QARA (in 0.1 M MES, pH 6.0, temperature not specified in the publication); Zymomonas mobilis [Carrillo 2010]
- 0.0042 s-1 for Gln-2-naphthylamide (pH 8.0, 25°C, mutant enzyme D248Q); Homo sapiens [Huang 2008]
- 0.0042 s-1 for QAEA (in 0.1 M MES, pH 6.0, temperature not specified in the publication); Zymomonas mobilis [Carrillo 2010]
- 0.0064 s-1 for QAFA (in 0.1 M MES, pH 6.0, temperature not specified in the publication); Zymomonas mobilis [Carrillo 2010]
- 0.007 s-1 for QEAA (in 0.1 M MES, pH 6.0, temperature not specified in the publication); Zymomonas mobilis [Carrillo 2010]
- 0.0074 s-1 for QRAA (in 0.1 M MES, pH 6.0, temperature not specified in the publication); Zymomonas mobilis [Carrillo 2010]
- 0.012 s-1 for L-gamma-glutamyl-tert-butylamine (kcat less than 0.012 s-1, pH and temperature not specified in the publication); Oryctolagus cuniculus [Bowser 2013]
- 0.012 s-1 for QGGG (in 0.1 M MES, pH 6.0, temperature not specified in the publication); Zymomonas mobilis [Carrillo 2010]
- 0.02 s-1 for L-gamma-glutamyl-methylamine (pH and temperature not specified in the publication); Oryctolagus cuniculus [Bowser 2013]
- 0.021 s-1 for L-Gln-L-Glu (in 0.1 M MES, pH 6.0, temperature not specified in the publication); Zymomonas mobilis [Carrillo 2010]
- 0.03 s-1 for Gln-2-naphthylamide (pH 8.0, 25°C, mutant enzyme D305N); Homo sapiens [Huang 2008]
- 0.035 s-1 for L-gamma-glutamylneopentylamine (pH and temperature not specified in the publication); Oryctolagus cuniculus [Bowser 2013]
- 0.036 s-1 for L-gamma-glutamylaniline (pH and temperature not specified in the publication); Oryctolagus cuniculus [Bowser 2013]
- 0.038 s-1 for L-gamma-glutamyl-ethylamine (pH and temperature not specified in the publication); Oryctolagus cuniculus [Bowser 2013]
- 0.045 s-1 for 2-amino-5-(cyclopropylamino)-5-oxopentanoic acid (pH and temperature not specified in the publication); Oryctolagus cuniculus [Bowser 2013]
- 0.054 s-1 for L-gamma-glutamyl-(+)-3-aminobutyric acid (pH and temperature not specified in the publication); Oryctolagus cuniculus [Bowser 2013]
- 0.054 s-1 for QAAE (in 0.1 M MES, pH 6.0, temperature not specified in the publication); Zymomonas mobilis [Carrillo 2010]
- 0.061 s-1 for 2-amino-5-(cyclohexylamino)-5-oxopentanoic acid (pH and temperature not specified in the publication); Oryctolagus cuniculus [Bowser 2013]
- 0.068 s-1 for 2-amino-5-oxo-5-(propan-2-ylamino)pentanoic acid (pH and temperature not specified in the publication); Oryctolagus cuniculus [Bowser 2013]
- 0.068 s-1 for Gln-2-naphthylamide (pH 8.0, 25°C, mutant enzyme D305A); Homo sapiens [Huang 2008]
- 0.07 s-1 for 2-amino-5-(butan-2-ylamino)-5-oxopentanoic acid (pH and temperature not specified in the publication); Oryctolagus cuniculus [Bowser 2013]
- 0.076 s-1 for L-gamma-glutamylcyclopentylamine (pH and temperature not specified in the publication); Oryctolagus cuniculus [Bowser 2013]
- 0.084 s-1 for QFAA (in 0.1 M MES, pH 6.0, temperature not specified in the publication); Zymomonas mobilis [Carrillo 2010]
- 0.085 s-1 for Gln-2-naphthylamide (pH 8.0, 25°C, mutant enzyme D248A); Homo sapiens [Huang 2008]
- 0.11 s-1 for 2-amino-5-[(2S)-butan-2-ylamino]-5-oxopentanoic acid (pH and temperature not specified in the publication); Oryctolagus cuniculus [Bowser 2013]
- 0.14 s-1 for L-gamma-glutamylglycine (pH and temperature not specified in the publication); Oryctolagus cuniculus [Bowser 2013]
- 0.17 s-1 for 2-amino-5-oxo-5-[(2-phenylethyl)amino]pentanoic acid (pH and temperature not specified in the publication); Oryctolagus cuniculus [Bowser 2013]
- 0.18 s-1 for L-gamma-glutamyl-beta-alanine (pH and temperature not specified in the publication); Oryctolagus cuniculus [Bowser 2013]
- 0.18 s-1 for L-gamma-glutamylneohexylamine (pH and temperature not specified in the publication); Oryctolagus cuniculus [Bowser 2013]
- 0.19 s-1 for 2-amino-5-[(2-methylbutyl)amino]-5-oxopentanoic acid (pH and temperature not specified in the publication); Oryctolagus cuniculus [Bowser 2013]
- 0.2 s-1 for Nepsilon-(L-gamma-glutamyl)-L-lysine (pH and temperature not specified in the publication); Oryctolagus cuniculus [Bowser 2013]
- 0.21 s-1 for 2-amino-5-[[(2S)-2-methylbutyl]amino]-5-oxopentanoic acid (pH and temperature not specified in the publication); Oryctolagus cuniculus [Bowser 2013]
- 0.21 s-1 for L-gamma-glutamyl-(+)-3-aminoisobutyric acid (pH and temperature not specified in the publication); Oryctolagus cuniculus [Bowser 2013]
- 0.21 s-1 for L-gamma-glutamyl-n-butylamine (pH and temperature not specified in the publication); Oryctolagus cuniculus [Bowser 2013]
- 0.23 s-1 for L-gamma-glutamyl-n-propylamine (pH and temperature not specified in the publication); Oryctolagus cuniculus [Bowser 2013]
- 0.24 s-1 for S-(n-propylcarbamyl)-L-cysteine (pH and temperature not specified in the publication); Oryctolagus cuniculus [Bowser 2013]
- 0.25 s-1 for Nepsilon-(L-gamma-glutamyl)-D-lysine (pH and temperature not specified in the publication); Oryctolagus cuniculus [Bowser 2013]
- 0.26 s-1 for S-(cyclohexylamine)-L-cysteine (pH and temperature not specified in the publication); Oryctolagus cuniculus [Bowser 2013]
- 0.27 s-1 for L-Gln-L-Gln (in 0.1 M MES, pH 6.0, temperature not specified in the publication); Zymomonas mobilis [Carrillo 2010]
- 0.27 s-1 for S-(n-butylcarbamyl)-L-cysteine (pH and temperature not specified in the publication); Oryctolagus cuniculus [Bowser 2013]
- 0.36 s-1 for Gln-NH2 (mutant enzyme H319Q); Homo sapiens [Bateman 2001]
- 0.368 s-1 for Gln-Gly; Homo sapiens [Song 1994]
- 0.388 s-1 for Gln-NH2 (mutant enzyme H307Q); Homo sapiens [Bateman 2001]
- 0.4 s-1 for L-gamma-glutamylbenzylamine (pH and temperature not specified in the publication); Oryctolagus cuniculus [Bowser 2013]
- 0.43 s-1 for Gln-Gln (pH 8.0, mutant enzyme W207L); Homo sapiens [Huang 2005a]
- 0.435 s-1 for Gln-NH2 (unmutated enzyme); Homo sapiens [Bateman 2001]
- 0.45 s-1 for L-Gln-7-amido-4-methylcoumarin (in 0.1 M MES, pH 6.0, temperature not specified in the publication); Zymomonas mobilis [Carrillo 2010]
- 0.55 s-1 for Gln-NH2; Homo sapiens [Song 1994]
- 0.755 s-1 for Gln-Gln-Gln; Homo sapiens [Song 1994]
- 0.84 s-1 for Gln-2-naphthylamide (pH 8.0, 25°C, mutant enzyme S160G); Homo sapiens [Huang 2008]
- 0.848 s-1 for Gln-Gln; Homo sapiens [Song 1994]
- 0.87 s-1 for Gln-Gln (pH 8.0, mutant enzyme E201D); Homo sapiens [Huang 2005a]
- 1 s-1 for Gln-2-naphthylamide (pH 8.0, 25°C, mutant enzyme E201D); Homo sapiens [Huang 2008]
- 1 s-1 for Gln-2-naphthylamide (pH 8.0, 25°C, mutant enzyme H319L); Homo sapiens [Huang 2008]
- 1.07 s-1 for H-Gln-7-amido-4-methylcoumarin (pH 8.0, 30°C); Homo sapiens [Cynis 2008b]
- 1.07 s-1 for L-glutaminyl-7-amido-4-methylcoumarin (protein version: shortened N-terminus, I73N/C369A, His-tagged, pH 8.0, 30°C, similar value with other protein versions); Homo sapiens [Stephan 2009]
- 1.1 s-1 for H-Gln-beta-naphthylamide (30°C, isoDromeQC); Drosophila melanogaster [Schilling 2007b]
- 1.1 s-1 for QGGG (in 0.1 M MES, pH 7.5, temperature not specified in the publication); Myxococcus xanthus [Carrillo 2010]
- 1.27 s-1 for Gln-Ala; Homo sapiens [Song 1994]
- 1.3 s-1 for H-Gln-beta-naphthylamide (30°C); Drosophila melanogaster [Schilling 2007b]
- 1.35 s-1 for Gln-Gln (pH 8.0, mutant enzyme W329A); Homo sapiens [Huang 2005a]
- 1.4 s-1 for L-Gln-2-naphthylamide (wild type enzyme, at pH 7.0 at 25°C); Xanthomonas campestris [Huang 2010]
- 1.65 s-1 for Gln-Gly (protein version: shortened N-terminus, I73N/C369A, His-tagged, pH 8.0, 30°C, similar value with other protein versions); Homo sapiens [Stephan 2009]
- 1.66 s-1 for H-Gln-Gly-OH (pH 8.0, 30°C); Homo sapiens [Cynis 2008b]
- 10 s-1 for Gln-Gln; Homo sapiens [Booth 2003]
- 10 s-1 for glucagon(3-29) (pH 6.0, 30°C, 1% DMSO); Homo sapiens [Schilling 2004]
- 10.9 s-1 for H-Gln-Val-Ala-OH (pH 8.0, 30°C); Arabidopsis thaliana [Schilling 2007a]
- 10.9 s-1 for L-Gln-L-Val-L-Ala-NH2 (pH 8.0, 30°C); Arabidopsis thaliana [Schilling 2007a]
- 102 s-1 for QAFA (in 0.1 M MES, pH 7.5, temperature not specified in the publication); Myxococcus xanthus [Carrillo 2010]
- 104 s-1 for Gln-Tyr-Ala (pH 8.0, 30°C); Carica papaya [Schilling 2003a]
- 109 s-1 for Gln-Phe-Ala-NH2 (pH 8.0, 30°C); Homo sapiens [Schilling 2003a]
- 11 s-1 for H-Gln-Glu-Ala-Phe-NH2 (30°C, isoDromeQC); Drosophila melanogaster [Schilling 2007b]
- 11.4 s-1 for Gln-Gly-Pro (protein expressed in Pichia pastoris, pH 8.0, 30°C); Mus musculus [Stephan 2009]
- 11.67 s-1 for Gln-Gln (pH 8.0, mutant enzyme K144A); Homo sapiens [Huang 2005a]
- 11.78 s-1 for QEYF (protein expressed in Pichia pastoris, pH 8.0, 30°C); Mus musculus [Stephan 2009]
- 12 s-1 for O-(n-butylcarbamyl)-L-serine (pH and temperature not specified in the publication); Oryctolagus cuniculus [Bowser 2013]
- 12.2 s-1 for Gln-NH2 (pH 8.0, 30°C, 0.5 M KCl); Homo sapiens [Schilling 2003a]
- 12.4 s-1 for L-Gln-Gly (pH 8.0, 30°C); Mus musculus [Schilling 2005]
- 12.7 s-1 for H-Gln-Glu-Ala-Phe-NH2 (30°C); Drosophila melanogaster [Schilling 2007b]
- 12.8 s-1 for Gln-Gln-OH (30°C, recombinant enzyme, expressed in Pichia pastoris); Homo sapiens [Schilling 2002]
- 12.8 s-1 for Gln-NH2 (pH 8.0, 30°C); Homo sapiens [Schilling 2003a]
- 12.8 s-1 for L-Gln-L-Glu (in 0.1 M MES, pH 7.5, temperature not specified in the publication); Myxococcus xanthus [Carrillo 2010]
- 12.91 s-1 for Gln-Gln (pH 8.0, mutant enzyme F325A); Homo sapiens [Huang 2005a]
- 125 s-1 for Gln-Tyr-Ala (pH 8.0, 30°C); Homo sapiens [Schilling 2003a]
- 125 s-1 for Gln-Tyr-Ala-OH (30°C, recombinant enzyme, expressed in Pichia pastoris); Homo sapiens [Schilling 2002]
- 128 s-1 for L-Gln-tert-butyl ester (in 0.1 M MES, pH 6.0, temperature not specified in the publication); Zymomonas mobilis [Carrillo 2010]
- 129 s-1 for QARA (in 0.1 M MES, pH 7.5, temperature not specified in the publication); Myxococcus xanthus [Carrillo 2010]
- 13 s-1 for Gln-NH2; Homo sapiens [Booth 2003]
- 13.1 s-1 for H-Gln-Asp-Glu-Leu-NH2 (pH 8.0, 30°C); Arabidopsis thaliana [Schilling 2007a]
- 13.1 s-1 for L-Gln-L-Asp-L-Glu-L-Leu-NH2 (pH 8.0, 30°C); Arabidopsis thaliana [Schilling 2007a]
- 13.2 s-1 for Gln-Gly (pH 8.0, 30°C); Homo sapiens [Schilling 2003a]
- 132 s-1 for Gln-Phe-Ala-NH2 (pH 8.0, 30°C); Carica papaya [Schilling 2003a]
- 133 s-1 for Gln-Trp-Ala-NH2 (pH 8.0, 30°C, 0.5 M KCl); Carica papaya [Schilling 2003a]
- 14 s-1 for H-Gln-Asp-Glu-Leu-NH2 (30°C); Drosophila melanogaster [Schilling 2007b]
- 14 s-1 for H-Gln-Gly-Pro-OH (30°C, isoDromeQC); Drosophila melanogaster [Schilling 2007b]
- 14.9 s-1 for H-Gln-Glu-Ala-Phe-NH2 (pH 8.0, 30°C); Arabidopsis thaliana [Schilling 2007a]
- 14.9 s-1 for L-Gln-L-Glu-L-Ala-L-Phe-NH2 (pH 8.0, 30°C); Arabidopsis thaliana [Schilling 2007a]
- 15.7 s-1 for H-Gln-Gly-Pro-OH (pH 8.0, 30°C); Arabidopsis thaliana [Schilling 2007a]
- 15.7 s-1 for L-Gln-Gly-L-Pro (pH 8.0, 30°C); Arabidopsis thaliana [Schilling 2007a]
- 151.8 s-1 for Gln-Trp-Ala-NH2 (pH 8.0, 30°C); Carica papaya [Schilling 2003a]
- 16 s-1 for Gln-tert-butyl ester; Homo sapiens [Booth 2003]
- 16 s-1 for H-Gln-Ala-OH (30°C, isoDromeQC); Drosophila melanogaster [Schilling 2007b]
- 16 s-1 for H-Gln-Gly-Pro-OH (30°C); Drosophila melanogaster [Schilling 2007b]
- 16 s-1 for H-Gln-Phe-Ala-OH (30°C, isoDromeQC); Drosophila melanogaster [Schilling 2007b]
- 16.4 s-1 for H-Gln-Glu-OH (pH 8.0, 30°C); Arabidopsis thaliana [Schilling 2007a]
- 16.4 s-1 for L-Gln-L-Glu (pH 8.0, 30°C); Arabidopsis thaliana [Schilling 2007a]
- 17 s-1 for H-Gln-Ala-OH (30°C); Drosophila melanogaster [Schilling 2007b]
- 17 s-1 for H-Gln-Gln-OH (pH 8.0, 30°C); Arabidopsis thaliana [Schilling 2007a]
- 17 s-1 for L-Gln-L-Gln (pH 8.0, 30°C); Arabidopsis thaliana [Schilling 2007a]
- 17.04 s-1 for H-Gln-Tyr-Ala-OH (30°C, isoDromeQC); Drosophila melanogaster [Schilling 2007b]
- 17.2 s-1 for Gln-Val (pH 8.0, 30°C); Homo sapiens [Schilling 2003a]
- 17.48 s-1 for L-glutaminyl-beta-naphthylamide (protein expressed in Pichia pastoris, pH 8.0, 30°C); Mus musculus [Stephan 2009]
- 17.9 s-1 for QEAA (in 0.1 M MES, pH 7.5, temperature not specified in the publication); Myxococcus xanthus [Carrillo 2010]
- 170 s-1 for QAAR (in 0.1 M MES, pH 7.5, temperature not specified in the publication); Myxococcus xanthus [Carrillo 2010]
- 18.8 s-1 for Gln-Pro-Tyr-Phe-NH2 (pH 8.0, 30°C); Carica papaya [Schilling 2003a]
- 18.8 s-1 for L-glutaminyl-2-naphthylamide (30°C, recombinant enzyme, expressed in Pichia pastoris); Homo sapiens [Schilling 2002]
- 18.9 s-1 for Gln-Glu (pH 8.0, 30°C, 0.5 M KCl); Homo sapiens [Schilling 2003a]
- 18.9 s-1 for L-Gln-2-naphthylamide (in 0.1 M MES, pH 7.5, temperature not specified in the publication); Myxococcus xanthus [Carrillo 2010]
- 183 s-1 for QAAF (in 0.1 M MES, pH 7.5, temperature not specified in the publication); Myxococcus xanthus [Carrillo 2010]
- 19 s-1 for H-Gln-7-amido-4-methylcoumarin (pH 8.0, 30°C); Arabidopsis thaliana [Schilling 2007a]
- 19 s-1 for L-Gln-7-amido-4-methylcoumarin (pH 8.0, 30°C); Arabidopsis thaliana [Schilling 2007a]
- 2-8 s-1 for H-Gln-Gly-OH (pH 8.0, 30°C); Solanum tuberosum [Schilling 2007a]
- 2-8 s-1 for L-Gln-Gly (pH 8.0, 30°C); Solanum tuberosum [Schilling 2007a]
- 2.09 s-1 for L-glutaminyl-7-amido-4-methylcoumarin (30°C, isoDromeQC); Drosophila melanogaster [Schilling 2007b]
- 2.32 s-1 for Gln-Gln (pH 8.0, mutant enzyme W207F); Homo sapiens [Huang 2005a]
- 2.6 s-1 for Gln-Glu (protein version: shortened N-terminus, I73N/C369A, His-tagged, pH 8.0, 30°C, similar value with other protein versions); Homo sapiens [Stephan 2009]
- 2.65 s-1 for H-Gln-Glu-OH (pH 8.0, 30°C); Homo sapiens [Cynis 2008b]
- 2.7 s-1 for Gln-Gln (protein version: shortened N-terminus, I73N/C369A, His-tagged, pH 8.0, 30°C, similar value with other protein versions); Homo sapiens [Stephan 2009]
- 2.7 s-1 for L-Gln-2-naphthylamide (in 0.1 M MES, pH 6.0, temperature not specified in the publication); Zymomonas mobilis [Carrillo 2010]
- 2.72 s-1 for H-Gln-Gln-OH (pH 8.0, 30°C); Homo sapiens [Cynis 2008b]
- 20 s-1 for N1-naphthalen-2-yl-L-glutamamide (pH 8.0, 30°C, 0.5 M KCl); Homo sapiens [Schilling 2003a]
- 20.6 s-1 for Gln-beta-naphthylamide (pH 8.0, 30°C); Homo sapiens [Schilling 2003a]
- 20.6 s-1 for H-Gln-Lys-Arg-Leu-NH2 (pH 8.0, 30°C); Arabidopsis thaliana [Schilling 2007a]
- 20.6 s-1 for L-Gln-L-Lys-L-Arg-L-Leu-NH2 (pH 8.0, 30°C); Arabidopsis thaliana [Schilling 2007a]
- 20.7 s-1 for Gln-Gln (pH 8.0, 30°C); Homo sapiens [Schilling 2003a]
- 20.7 s-1 for Gln-NH2 (30°C, recombinant enzyme, expressed in Pichia pastoris); Homo sapiens [Schilling 2002]
- 20.9 s-1 for Gln-tert-butyl ester; Homo sapiens [Huang 2005b]
- 21 s-1 for L-Gln-tert-butyl ester (pH 8.0, 30°C); Arabidopsis thaliana [Schilling 2007a]
- 21.6 s-1 for L-Gln-Gly-L-Pro (pH 8.0, 30°C); Mus musculus [Schilling 2005]
- 22 s-1 for H-Gln-Gly-OH (pH 8.0, 30°C); Arabidopsis thaliana [Schilling 2007a]
- 22 s-1 for H-Gln-Phe-Ala-OH (30°C); Drosophila melanogaster [Schilling 2007b]
- 22 s-1 for L-Gln-2-naphthylamide (pH 8.0, 30°C); Mus musculus [Schilling 2005]
- 22 s-1 for L-Gln-Gly (pH 8.0, 30°C); Arabidopsis thaliana [Schilling 2007a]
- 22.9 s-1 for Gln-Tyr-Ala (protein expressed in Pichia pastoris, pH 8.0, 30°C); Mus musculus [Stephan 2009]
- 220 s-1 for Gln-Tyr-Ala-OH (37°C, recombinant enzyme, expressed in Pichia pastoris); Homo sapiens [Schilling 2002]
- 23 s-1 for L-Gln-L-Thr-Gly-L-Ile-NH2 (pH 8.0, 30°C); Mus musculus [Schilling 2005]
- 24 s-1 for H-Gln-Gln-OH (pH 8.0, 30°C); Solanum tuberosum [Schilling 2007a]
- 24 s-1 for L-Gln-L-Gln (pH 8.0, 30°C); Solanum tuberosum [Schilling 2007a]
- 24.1 s-1 for Gln-Phe-Ala (protein expressed in Pichia pastoris, pH 8.0, 30°C); Mus musculus [Stephan 2009]
- 24.7 s-1 for Gln-Glu (pH 8.0, 30°C); Homo sapiens [Schilling 2003a]
- 25 s-1 for H-Gln-7-amido-4-methylcoumarin (pH 8.0, 30°C); Solanum tuberosum [Schilling 2007a]
- 25 s-1 for H-Gln-NH2 (pH 8.0, 30°C); Arabidopsis thaliana [Schilling 2007a]
- 25 s-1 for L-Gln-7-amido-4-methylcoumarin (pH 8.0, 30°C); Solanum tuberosum [Schilling 2007a]
- 25 s-1 for L-Gln-NH2 (pH 8.0, 30°C); Arabidopsis thaliana [Schilling 2007a]
- 25.3 s-1 for Gln-Gly-Pro (pH 8.0, 30°C); Homo sapiens [Schilling 2003a]
- 27 s-1 for H-Gln-Val-Ala-OH (pH 8.0, 30°C); Solanum tuberosum [Schilling 2007a]
- 27 s-1 for L-Gln-L-Val-L-Ala-NH2 (pH 8.0, 30°C); Solanum tuberosum [Schilling 2007a]
- 29 s-1 for L-Gln-L-Glu (pH 8.0, 30°C); Mus musculus [Schilling 2005]
- 29.6 s-1 for Gln-Arg-Tyr-Phe-NH2 (pH 8.0, 30°C); Homo sapiens [Schilling 2003a]
- 29.8 s-1 for Gln-Arg-Gly-Ile-NH2 (pH 8.0, 30°C, 0.5 M KCl); Homo sapiens [Schilling 2003a]
- 3.02 s-1 for H-Gln-Val-Ala-OH (30°C, isoDromeQC); Drosophila melanogaster [Schilling 2007b]
- 3.3 s-1 for QEYF (protein version: shortened N-terminus, I73N/C369A, His-tagged, pH 8.0, 30°C, similar value with other protein versions); Homo sapiens [Stephan 2009]
- 3.4 s-1 for H-Gln-beta-naphthylamide (pH 8.0, 30°C); Homo sapiens [Cynis 2008b]
- 3.4 s-1 for L-glutaminyl-beta-naphthylamide (protein version: shortened N-terminus, I73N/C369A, His-tagged, pH 8.0, 30°C, similar value with other protein versions); Homo sapiens [Stephan 2009]
- 30 s-1 for H-Gln-Ala-OH (pH 8.0, 30°C); Arabidopsis thaliana [Schilling 2007a]
- 30 s-1 for H-Gln-Glu-OH (pH 8.0, 30°C); Solanum tuberosum [Schilling 2007a]
- 30 s-1 for L-Gln-L-Ala (pH 8.0, 30°C); Arabidopsis thaliana [Schilling 2007a]
- 30 s-1 for L-Gln-L-Glu (pH 8.0, 30°C); Solanum tuberosum [Schilling 2007a]
- 30 s-1 for QFRH-NH2 (at pH 6.5); Homo sapiens [Seifert 2009]
- 31.3 s-1 for L-Gln-tert-butyl ester (pH 8.0, 30°C); Solanum tuberosum [Schilling 2007a]
- 31.6 s-1 for [Gln1]-gastrin (pH 8.0, 30°C); Carica papaya [Schilling 2003a]
- 31.6 s-1 for Gln-Lys-Arg-Leu-NH2 (pH 8.0, 30°C, 0.5 M KCl); Homo sapiens [Schilling 2003a]
- 31.7 s-1 for Gln-Pro-Tyr-Phe-NH2 (pH 8.0, 30°C); Homo sapiens [Schilling 2003a]
- 31.7 s-1 for L-Gln-L-Gln (in 0.1 M MES, pH 7.5, temperature not specified in the publication); Myxococcus xanthus [Carrillo 2010]
- 32 s-1 for H-Gln-Gly-Pro-OH (pH 8.0, 30°C); Solanum tuberosum [Schilling 2007a]
- 32 s-1 for L-Gln-Gly (in 0.1 M MES, pH 6.0, temperature not specified in the publication); Zymomonas mobilis [Carrillo 2010]
- 32 s-1 for L-Gln-Gly-L-Pro (pH 8.0, 30°C); Solanum tuberosum [Schilling 2007a]
- 32 s-1 for L-Gln-L-Gln (pH 8.0, 30°C); Mus musculus [Schilling 2005]
- 33 s-1 for L-glutamine tert-butyl ester; Carica papaya [Zerhouni 1997]
- 33.4 s-1 for Gln-Lys-Arg-Leu-NH2 (pH 8.0, 30°C); Homo sapiens [Schilling 2003a]
- 33.5 s-1 for Gln-Arg-Gly-Ile-NH2 (pH 8.0, 30°C); Homo sapiens [Schilling 2003a]
- 34 s-1 for L-Gln-L-Arg-Gly-L-Ile-NH2 (pH 8.0, 30°C); Mus musculus [Schilling 2005]
- 35.7 s-1 for L-Gln-amide (in 0.1 M MES, pH 7.5, temperature not specified in the publication); Myxococcus xanthus [Carrillo 2010]
- 37 s-1 for H-Gln-NH2 (pH 8.0, 30°C); Solanum tuberosum [Schilling 2007a]
- 37 s-1 for L-Gln-NH2 (pH 8.0, 30°C); Solanum tuberosum [Schilling 2007a]
- 37.7 s-1 for [Gln1]-fertilization promoting peptide (pH 8.0, 30°C); Carica papaya [Schilling 2003a]
- 37.7 s-1 for [Gln1]-neurotensin (pH 8.0, 30°C); Carica papaya [Schilling 2003a]
- 37.7 s-1 for H-Gln-Ala-OH (pH 8.0, 30°C); Solanum tuberosum [Schilling 2007a]
- 37.7 s-1 for L-Gln-L-Ala (pH 8.0, 30°C); Solanum tuberosum [Schilling 2007a]
- 38 s-1 for H-Gln-Glu-OH (30°C); Drosophila melanogaster [Schilling 2007b]
- 39 s-1 for Gln-Glu-Ala-Phe-NH2 (pH 8.0, 30°C); Homo sapiens [Schilling 2003a]
- 39.4 s-1 for Gln 7-amido-4-methylcoumarin (pH 8.0, 30°C); Carica papaya [Schilling 2003a]
- 4 s-1 for Gln-Gly-Pro (protein version: shortened N-terminus, I73N/C369A, His-tagged, pH 8.0, 30°C, similar value with other protein versions); Homo sapiens [Stephan 2009]
- 4.02 s-1 for H-Gln-Gly-Pro-OH (pH 8.0, 30°C); Homo sapiens [Cynis 2008b]
- 4.57 s-1 for Gln-Gly (protein expressed in Pichia pastoris, pH 8.0, 30°C); Mus musculus [Stephan 2009]
- 4.9 s-1 for H-Gln-Gly-OH (30°C, isoDromeQC); Drosophila melanogaster [Schilling 2007b]
- 40 s-1 for Gln(3)-amyloid-beta peptide 3-40 amide (pH 6.0, 30°C, 1% DMSO); Homo sapiens [Schilling 2004]
- 40 s-1 for H-Gln-Asp-Glu-Leu-NH2 (pH 8.0, 30°C); Solanum tuberosum [Schilling 2007a]
- 40 s-1 for L-Gln-L-Asp-L-Glu-L-Leu-NH2 (pH 8.0, 30°C); Solanum tuberosum [Schilling 2007a]
- 40 s-1 for QAAE (in 0.1 M MES, pH 7.5, temperature not specified in the publication); Myxococcus xanthus [Carrillo 2010]
- 40 s-1 for QAEA (in 0.1 M MES, pH 7.5, temperature not specified in the publication); Myxococcus xanthus [Carrillo 2010]
- 40 s-1 for QFRH-NH2 (at pH 6.5); Mus musculus [Seifert 2009]
- 41 s-1 for L-Gln-L-Trp-L-Ala-NH2 (pH 8.0, 30°C); Mus musculus [Schilling 2005]
- 41.4 s-1 for Gln(3)-amyloid-beta peptide 3-11 amide (pH 6.0, 30°C, 1% DMSO); Homo sapiens [Schilling 2004]
- 41.4 s-1 for Gln-Gln-Tyr-Phe-NH2 (pH 8.0, 30°C); Homo sapiens [Schilling 2003a]
- 41.7 s-1 for Gln-Gly-Pro (pH 8.0, 30°C); Carica papaya [Schilling 2003a]
- 42 s-1 for L-Gln-L-Ala (pH 8.0, 30°C); Mus musculus [Schilling 2005]
- 42 s-1 for QFRH-NH2 (at pH 6.5); Carica papaya [Seifert 2009]
- 42.1 s-1 for Gln-Glu-Tyr-Ala-NH2 (pH 8.0, 30°C); Homo sapiens [Schilling 2003a]
- 43.2 s-1 for Gln-Gln (pH 8.0, 30°C); Carica papaya [Schilling 2003a]
- 44 s-1 for H-Gln-Ser-Tyr-Phe-NH2 (pH 8.0, 30°C); Solanum tuberosum [Schilling 2007a]
- 44 s-1 for L-Gln-L-Ser-L-Tyr-L-Phe-NH2 (pH 8.0, 30°C); Solanum tuberosum [Schilling 2007a]
- 44.4 s-1 for Gln-Glu (pH 8.0, 30°C, 0.5 M KCl); Carica papaya [Schilling 2003a]
- 44.7 s-1 for Gln-Glu-Tyr-Ala-NH2 (pH 8.0, 30°C); Carica papaya [Schilling 2003a]
- 44.8 s-1 for Gln-NH2 (pH 8.0, 30°C); Carica papaya [Schilling 2003a]
- 45 s-1 for H-Gln-beta-naphthylamide (pH 8.0, 30°C); Solanum tuberosum [Schilling 2007a]
- 45 s-1 for L-Gln-2-naphthylamide (pH 8.0, 30°C); Solanum tuberosum [Schilling 2007a]
- 45.1 s-1 for Gln-Glu-Tyr-NH2 (pH 8.0, 30°C); Homo sapiens [Schilling 2003a]
- 45.2 s-1 for Gln-NH2 (pH 8.0, 30°C, 0.5 M KCl); Carica papaya [Schilling 2003a]
- 45.6 s-1 for Gln-Glu-Asp-Leu-NH2 (pH 8.0, 30°C, 0.5 M KCl); Homo sapiens [Schilling 2003a]
- 45.8 s-1 for Gln-Glu-Asp-Leu-NH2 (pH 8.0, 30°C); Homo sapiens [Schilling 2003a]
- 45.8 s-1 for Gln-Gly (pH 8.0, 30°C); Carica papaya [Schilling 2003a]
- 46 s-1 for Gln-Glu-Ala-Ala-NH2 (pH 8.0, 30°C); Homo sapiens [Schilling 2003a]
- 46 s-1 for Gln-Glu-Tyr-Phe-NH2 (pH 8.0, 30°C); Homo sapiens [Schilling 2003a]
- 47 s-1 for Gln-Trp-Ala-NH2 (pH 8.0, 30°C); Homo sapiens [Schilling 2003a]
- 47.2 s-1 for N1-naphthalen-2-yl-L-glutamamide (pH 8.0, 30°C, 0.5 M KCl); Carica papaya [Schilling 2003a]
- 47.6 s-1 for Gln-Ala (pH 8.0, 30°C, 0.5 M KCl); Homo sapiens [Schilling 2003a]
- 48.2 s-1 for Gln-Lys-Arg-Leu-NH2 (pH 8.0, 30°C); Carica papaya [Schilling 2003a]
- 48.4 s-1 for Gln-Arg-Gly-Ile-NH2 (pH 8.0, 30°C, 0.5 M KCl); Carica papaya [Schilling 2003a]
- 48.5 s-1 for Gln-Glu-Ala-Phe-NH2 (pH 8.0, 30°C); Carica papaya [Schilling 2003a]
- 48.8 s-1 for [Gln1]-neurotensin (pH 8.0, 30°C); Homo sapiens [Schilling 2003a]
- 48.9 s-1 for Gln-Arg-Tyr-Phe-NH2 (pH 8.0, 30°C); Carica papaya [Schilling 2003a]
- 49 s-1 for H-Gln-Glu-Tyr-Ala-NH2 (pH 8.0, 30°C); Solanum tuberosum [Schilling 2007a]
- 49 s-1 for L-Gln-L-Glu-L-Tyr-L-Ala-NH2 (pH 8.0, 30°C); Solanum tuberosum [Schilling 2007a]
- 49.2 s-1 for Gln-Arg-Gly-Ile-NH2 (pH 8.0, 30°C); Carica papaya [Schilling 2003a]
- 49.4 s-1 for Gln-tert-butyl ester (pH 8.0, 30°C); Carica papaya [Schilling 2003a]
- 5.3 s-1 for Gln-2-naphthylamide (pH 8.0, 25°C, mutant enzyme S160A); Homo sapiens [Huang 2008]
- 5.3 s-1 for Gln-7-amido-4-methylcoumarin (pH 8.0, 30°C); Homo sapiens [Schilling 2003a]
- 5.3 s-1 for H-Gln-Val-Ala-OH (30°C); Drosophila melanogaster [Schilling 2007b]
- 5.4 s-1 for Gln-2-naphthylamide (pH 8.0, 25°C, wild-type enzyme); Homo sapiens [Huang 2008]
- 5.4 s-1 for L-glutaminyl-4-methylcoumarinylamide (30°C, recombinant enzyme, expressed in Pichia pastoris); Homo sapiens [Schilling 2002]
- 5.8 s-1 for L-Gln-2-naphthylamide (mutant enzyme E45Q, at pH 7.0 at 25°C); Xanthomonas campestris [Huang 2010]
- 50 s-1 for Gln-Trp-Ala-NH2 (pH 8.0, 30°C, 0.5 M KCl); Homo sapiens [Schilling 2003a]
- 50 s-1 for H-Gln-Glu-Tyr-Phe-NH2 (pH 8.0, 30°C); Solanum tuberosum [Schilling 2007a]
- 50 s-1 for L-Gln-L-Glu-L-Tyr-L-Phe-NH2 (pH 8.0, 30°C); Solanum tuberosum [Schilling 2007a]
- 50.3 s-1 for Gln-Glu (pH 8.0, 30°C); Carica papaya [Schilling 2003a]
- 51.4 s-1 for Gln-Asn-Gly-Ile-NH2 (pH 8.0, 30°C); Carica papaya [Schilling 2003a]
- 51.4 s-1 for Gln-beta-naphthylamine (pH 8.0, 30°C); Carica papaya [Schilling 2003a]
- 52.8 s-1 for Gln-Ser-Tyr-Phe-NH2 (pH 8.0, 30°C); Homo sapiens [Schilling 2003a]
- 52.9 s-1 for Gln-Gln-Tyr-Phe-NH2 (pH 8.0, 30°C); Carica papaya [Schilling 2003a]
- 53.6 s-1 for Gln-Glu-Asp-Leu-NH2 (pH 8.0, 30°C, 0.5 M KCl); Carica papaya [Schilling 2003a]
- 53.6 s-1 for Gln-Glu-Tyr-NH2 (pH 8.0, 30°C); Carica papaya [Schilling 2003a]
- 53.7 s-1 for Gln-Glu-Ala-Ala-NH2 (pH 8.0, 30°C); Carica papaya [Schilling 2003a]
- 54.1 s-1 for [Gln1]-gastrin (pH 8.0, 30°C); Homo sapiens [Schilling 2003a]
- 54.6 s-1 for Gln-Glu-Tyr-Phe-NH2 (pH 8.0, 30°C); Carica papaya [Schilling 2003a]
- 55 s-1 for Gln(3)-amyloid-beta peptide 3-11 amide (pH 6.0, 30°C, in absence of DMSO); Homo sapiens [Schilling 2004]
- 55 s-1 for H-Gln-Phe-Ala-NH2 (pH 8.0, 30°C); Arabidopsis thaliana [Schilling 2007a]
- 55 s-1 for L-Gln-L-Phe-L-Ala-NH2 (pH 8.0, 30°C); Arabidopsis thaliana [Schilling 2007a]
- 55.3 s-1 for Gln-Ala-Ala-Ser-Ala-Ala-NH2 (pH 8.0, 30°C); Homo sapiens [Schilling 2003a]
- 55.4 s-1 for Gln-His-Tyr-Phe-NH2 (pH 8.0, 30°C); Homo sapiens [Schilling 2003a]
- 56 s-1 for QFRH-NH2 (at pH 6.5); Solanum tuberosum [Seifert 2009]
- 56.6 s-1 for Gln-Asn-Gly-Ile-NH2 (pH 8.0, 30°C); Homo sapiens [Schilling 2003a]
- 57 s-1 for H-Gln-Phe-Ala-NH2 (pH 8.0, 30°C); Solanum tuberosum [Schilling 2007a]
- 57 s-1 for L-Gln-L-Phe-L-Ala-NH2 (pH 8.0, 30°C); Solanum tuberosum [Schilling 2007a]
- 57.2 s-1 for Gln-Ala (pH 8.0, 30°C); Homo sapiens [Schilling 2003a]
- 58.1 s-1 for Gln-Lys-Arg-Leu-NH2 (pH 8.0, 30°C, 0.5 M KCl); Carica papaya [Schilling 2003a]
- 58.5 s-1 for Gln-Glu-Asp-Leu-NH2 (pH 8.0, 30°C); Carica papaya [Schilling 2003a]
- 6 s-1 for L-Gln-7-amido-4-methylcoumarin (pH 8.0, 30°C); Mus musculus [Schilling 2005]
- 6.4 s-1 for QEDL (protein expressed in Pichia pastoris, pH 8.0, 30°C); Mus musculus [Stephan 2009]
- 6.4 s-1 for QEDL (protein version: shortened N-terminus, I73N/C369A, His-tagged, pH 8.0, 30°C, similar value with other protein versions); Homo sapiens [Stephan 2009]
- 6.7 s-1 for Gln-tert-butyl ester (pH 8.0, 30°C); Homo sapiens [Schilling 2003a]
- 6.9 s-1 for H-Gln-Glu-Tyr-Phe-NH2 (30°C); Drosophila melanogaster [Schilling 2007b]
- 6.98 s-1 for L-glutaminyl-7-amido-4-methylcoumarin (protein expressed in Pichia pastoris, pH 8.0, 30°C); Mus musculus [Stephan 2009]
- 60 s-1 for QFAA (in 0.1 M MES, pH 7.5, temperature not specified in the publication); Myxococcus xanthus [Carrillo 2010]
- 60.5 s-1 for Gln-Ala-Ala-Ala-Ala-NH2 (pH 8.0, 30°C); Homo sapiens [Schilling 2003a]
- 61.5 s-1 for L-Gln-amide (in 0.1 M MES, pH 6.0, temperature not specified in the publication); Zymomonas mobilis [Carrillo 2010]
- 62 s-1 for Gln(3)-amyloid-beta peptide 3-21 amide (pH 6.0, 30°C, 1% DMSO); Homo sapiens [Schilling 2004]
- 62 s-1 for H-Gln-Lys-Arg-Leu-NH2 (pH 8.0, 30°C); Solanum tuberosum [Schilling 2007a]
- 62 s-1 for L-Gln-L-Lys-L-Arg-L-Leu-NH2 (pH 8.0, 30°C); Solanum tuberosum [Schilling 2007a]
- 64 s-1 for H-Gln-Glu-Ala-Phe-NH2 (pH 8.0, 30°C); Solanum tuberosum [Schilling 2007a]
- 64 s-1 for L-Gln-L-Glu-L-Ala-L-Phe-NH2 (pH 8.0, 30°C); Solanum tuberosum [Schilling 2007a]
- 64.9 s-1 for Gln-Ser-Tyr-Phe-NH2 (pH 8.0, 30°C); Carica papaya [Schilling 2003a]
- 64.9 s-1 for L-Gln-tert-butyl ester (in 0.1 M MES, pH 7.5, temperature not specified in the publication); Myxococcus xanthus [Carrillo 2010]
- 66 s-1 for QRAA (in 0.1 M MES, pH 7.5, temperature not specified in the publication); Myxococcus xanthus [Carrillo 2010]
- 68 s-1 for L-Gln-L-Asn-Gly-L-Ile-NH2 (pH 8.0, 30°C); Mus musculus [Schilling 2005]
- 68.1 s-1 for Gln-Ala (pH 8.0, 30°C, 0.5 M KCl); Carica papaya [Schilling 2003a]
- 69.2 s-1 for [Gln1]-gonadotropin releasing-hormone (pH 8.0, 30°C); Homo sapiens [Schilling 2003a]
- 69.6 s-1 for [Gln1]-fertilization promoting peptide (pH 8.0, 30°C); Homo sapiens [Schilling 2003a]
- 69.8 s-1 for Gln-Ala (pH 8.0, 30°C); Carica papaya [Schilling 2003a]
- 7 s-1 for H-Gln-Gln-OH (30°C); Drosophila melanogaster [Schilling 2007b]
- 7 s-1 for H-Gln-Lys-Arg-Leu-NH2 (30°C); Drosophila melanogaster [Schilling 2007b]
- 7 s-1 for L-glutaminyl-7-amido-4-methylcoumarin (30°C); Drosophila melanogaster [Schilling 2007b]
- 7.1 s-1 for L-Gln-7-amido-4-methylcoumarin (in 0.1 M MES, pH 7.5, temperature not specified in the publication); Myxococcus xanthus [Carrillo 2010]
- 7.3 s-1 for Gln-Gln (pH 7.0, wild-type enzyme); Homo sapiens [Huang 2005a]
- 7.35 s-1 for Gln-Gln (pH 8.0, mutant enzyme R54W); Homo sapiens [Huang 2005a]
- 7.4 s-1 for H-Gln-Gln-OH (30°C, isoDromeQC); Drosophila melanogaster [Schilling 2007b]
- 7.5 s-1 for Gln-Phe-Ala (protein version: shortened N-terminus, I73N/C369A, His-tagged, pH 8.0, 30°C, similar value with other protein versions); Homo sapiens [Stephan 2009]
- 7.7 s-1 for Gln-Tyr-Ala (protein version: shortened N-terminus, I73N/C369A, His-tagged, pH 8.0, 30°C, similar value with other protein versions); Homo sapiens [Stephan 2009]
- 7.79 s-1 for Gln-Glu (protein expressed in Pichia pastoris, pH 8.0, 30°C); Mus musculus [Stephan 2009]
- 7.91 s-1 for Gln-Gln (pH 8.0, mutant enzyme F146A); Homo sapiens [Huang 2005a]
- 72.4 s-1 for [Gln1]-gonadotropin releasing-hormone (pH 8.0, 30°C); Carica papaya [Schilling 2003a]
- 74.6 s-1 for Gln-Ala-Ala-Ala-Ala-NH2 (pH 8.0, 30°C); Carica papaya [Schilling 2003a]
- 75.9 s-1 for Gln-His-Tyr-Phe-NH2 (pH 8.0, 30°C); Carica papaya [Schilling 2003a]
- 76.3 s-1 for Gln-Ala-Ala-NH2 (pH 8.0, 30°C); Homo sapiens [Schilling 2003a]
- 78.5 s-1 for Gln-Ala-Ala-Ser-Ala-Ala-NH2 (pH 8.0, 30°C); Carica papaya [Schilling 2003a]
- 8 s-1 for H-Gln-beta-naphthylamide (pH 8.0, 30°C); Arabidopsis thaliana [Schilling 2007a]
- 8 s-1 for L-Gln-2-naphthylamide (pH 8.0, 30°C); Arabidopsis thaliana [Schilling 2007a]
- 8.56 s-1 for Gln-Gln (pH 8.8, wild-type enzyme); Homo sapiens [Huang 2005a]
- 8.6 s-1 for Gln-Gln; Homo sapiens [Huang 2005b]
- 8.63 s-1 for Gln-Gln (pH 8.0, wild-type enzyme); Homo sapiens [Huang 2005a]
- 8.66 s-1 for Gln-Gln (protein expressed in Pichia pastoris, pH 8.0, 30°C); Mus musculus [Stephan 2009]
- 8.8 s-1 for L-glutaminyl 2-naphthylamide (at pH 8.0 and 25°C); Ixodes scapularis [Huang 2014]
- 82.8 s-1 for [Gln1]-thyrotropin releasing-hormone (pH 8.0, 30°C); Homo sapiens [Schilling 2003a]
- 83 s-1 for Gln-His-Pro-NH2 (30°C, recombinant enzyme, expressed in Pichia pastoris); Homo sapiens [Schilling 2002]
- 83.2 s-1 for Gln-Ala-Ala-NH2 (pH 8.0, 30°C); Carica papaya [Schilling 2003a]
- 9 s-1 for H-Gln-Gly-OH (30°C); Drosophila melanogaster [Schilling 2007b]
- 9.2 s-1 for H-Gln-Glu-Tyr-Phe-NH2 (pH 8.0, 30°C); Arabidopsis thaliana [Schilling 2007a]
- 9.2 s-1 for L-Gln-L-Glu-L-Tyr-L-Phe-NH2 (pH 8.0, 30°C); Arabidopsis thaliana [Schilling 2007a]
- 9.39 s-1 for Gln-Gln (pH 8.0, mutant enzyme Q304L); Homo sapiens [Huang 2005a]
- 9.76 s-1 for Gln-Gln (pH 7.5, wild-type enzyme); Homo sapiens [Huang 2005a]
- 9.93 s-1 for Gln-Gln (pH 8.5, wild-type enzyme); Homo sapiens [Huang 2005a]
- 94 s-1 for Gln-Tyr (pH 8.0, 30°C); Homo sapiens [Schilling 2003a]

References:
[Song 1994] Song, I.; Chuang, C.Z.; Bateman, J.R.C. Molecular cloning, sequence analysis and expression of human pituitary glutaminyl cyclase (1994), J. Mol. Endocrinol., 13, 77-86.
[Bateman 2001] Bateman, R.C., Jr.; Temple, J.S.; Misquitta, S.A.; Booth, R.E. Evidence for essential histidines in human pituitary glutaminyl cyclase (2001), Biochemistry, 40, 11246-11250.
[Schilling 2002] Schilling, S.; Hoffmann, T.; Rosche, F.; Manhart, S.; Wasternack, C.; Demuth, H.U. Heterologous expression and characterization of human glutaminyl cyclase: evidence for a disulfide bond with importance for catalytic activity (2002), Biochemistry, 41, 10849-10857.
[Zerhouni 1997] Zerhouni, S.; Amrani, A.; Nijs, M.; Vandermeers, A.; Looze, Y. Purification and characterization of the plant glutaminyl-peptide cyclotransferase isolated from papaya latex (1997), Int. J. Bio-Chromatogr., 3, 189-206.
[Schilling 2003a] Schilling, S.; Manhart, S.; Hoffmann, T.; Ludwig, H.H.; Wasternack, C.; Demuth, H.U. Substrate specificity of glutaminyl cyclases from plants and animals (2003), Biol. Chem., 384, 1583-1592.
[Schilling 2004] Schilling, S.; Hoffmann, T.; Manhart, S.; Hoffmann, M.; Demuth, H.U. Glutaminyl cyclases unfold glutamyl cyclase activity under mild acid conditions (2004), FEBS Lett., 563, 191-196.
[Huang 2005a] Huang, K.F.; Liu, Y.L.; Cheng, W.J.; Ko, T.P.; Wang, A.H. Crystal structures of human glutaminyl cyclase, an enzyme responsible for protein N-terminal pyroglutamate formation (2005), Proc. Natl. Acad. Sci. USA, 102, 13117-13122.
[Booth 2003] Booth, R.E.; Misquitta, S.A.; Bateman, R.C., Jr. Human pituitary glutaminyl cyclase: expression in insect cells and dye affinity purification (2003), Protein Expr. Purif., 32, 141-146.
[Huang 2005b] Huang, K.F.; Liu, Y.L.; Wang, A.H. Cloning, expression, characterization, and crystallization of a glutaminyl cyclase from human bone marrow: a single zinc metalloenzyme (2005), Protein Expr. Purif., 43, 65-72.
[Schilling 2005] Schilling, S.; Cynis, H.; von Bohlen, A.; Hoffmann, T.; Wermann, M.; Heiser, U.; Buchholz, M.; Zunkel, K.; Demuth, H.U. Isolation, catalytic properties, and competitive inhibitors of the zinc-dependent murine glutaminyl cyclase (2005), Biochemistry, 44, 13415-13424.
[Schilling 2007a] Schilling, S.; Stenzel, I.; von Bohlen, A.; Wermann, M.; Schulz, K.; Demuth, H.U.; Wasternack, C. Isolation and characterization of the glutaminyl cyclases from Solanum tuberosum and Arabidopsis thaliana: implications for physiological functions (2007), Biol. Chem., 388, 145-153.
[Huang 2008] Huang, K.F.; Wang, Y.R.; Chang, E.C.; Chou, T.L.; Wang, A.H. A conserved hydrogen-bond network in the catalytic centre of animal glutaminyl cyclases is critical for catalysis (2008), Biochem. J., 411, 181-190.
[Schilling 2007b] Schilling, S.; Lindner, C.; Koch, B.; Wermann, M.; Rahfeld, J.U.; von Bohlen, A.; Rudolph, T.; Reuter, G.; Demuth, H.U. Isolation and characterization of glutaminyl cyclases from Drosophila: evidence for enzyme forms with different subcellular localization (2007), Biochemistry, 46, 10921-10930.
[Cynis 2008b] Cynis, H.; Rahfeld, J.U.; Stephan, A.; Kehlen, A.; Koch, B.; Wermann, M.; Demuth, H.U.; Schilling, S. Isolation of an isoenzyme of human glutaminyl cyclase: retention in the Golgi complex suggests involvement in the protein maturation machinery (2008), J. Mol. Biol., 379, 966-980.
[Seifert 2009] Seifert, F.; Schulz, K.; Koch, B.; Manhart, S.; Demuth, H.U.; Schilling, S. Glutaminyl cyclases display significant catalytic proficiency for glutamyl substrates (2009), Biochemistry, 48, 11831-11833.
[Stephan 2009] Stephan, A.; Wermann, M.; Von Bohlen, A.; Koch, B.; Cynis, H.; Demuth, H.; Schilling, S. Mammalian glutaminyl cyclases and their isoenzymes have identical enzymatic characteristics (2009), FEBS J., 276, 6522-6536.
[Bowser 2013] Bowser, T.E.; Trawick, M.L. Probing the specificity of gamma-glutamylamine cyclotransferase: an enzyme involved in the metabolism of transglutaminase-catalyzed protein crosslinks (2013), Amino Acids, 44, 143-150.
[Carrillo 2010] Carrillo, D.R.; Parthier, C.; Jaenckel, N.; Grandke, J.; Stelter, M.; Schilling, S.; Boehme, M.; Neumann, P.; Wolf, R.; Demuth, H.U.; Stubbs, M.T.; Rahfeld, J.U. Kinetic and structural characterization of bacterial glutaminyl cyclases from Zymomonas mobilis and Myxococcus xanthus (2010), Biol. Chem., 391, 1419-1428.
[Huang 2010] Huang, W.L.; Wang, Y.R.; Ko, T.P.; Chia, C.Y.; Huang, K.F.; Wang, A.H. Crystal structure and functional analysis of the glutaminyl cyclase from Xanthomonas campestris (2010), J. Mol. Biol., 401, 374-388.
[Huang 2014] Huang, K.F.; Hsu, H.L.; Karim, S.; Wang, A.H. Structural and functional analyses of a glutaminyl cyclase from Ixodes scapularis reveal metal-independent catalysis and inhibitor binding (2014), Acta Crystallogr. Sect. D, 70, 789-801.